ACKR3 (atypical chemokine receptor 3)
Homo sapiens, PhosphoSitePlus regulatory sites

Protein type: GPCR, family 1; Membrane protein, integral; Membrane protein, multi-pass; Receptor, GPCR
UniProt: P25106

Modified sites with a known effect (2):
- T352 phosphorylation: DASRVSEtEYSALEQ | function: receptor internalization, induced; molecular association, regulation; intracellular localization | protein binding: ARRB1 (induced) | PMID 33799570
- S355 phosphorylation: RVSETEYsALEQSTK | function: receptor internalization, induced; molecular association, regulation; intracellular localization | protein binding: ARRB1 (induced) | PMID 33799570
